Organism: Bacillus cytotoxicus (strain DSM 22905 / CIP 110041 / 391-98 / NVH 391-98)

Sub-pathway: oxaloacetate from (S)-malate (quinone route)
Step 1 of 1: Probable malate:quinone oxidoreductase, gene mqo (Bcer98_2135), UniProt A7GQI9, EC 1.1.5.4
  (S)-malate + a quinone = a quinol + oxaloacetate [RHEA:46012]
  Cofactors: FAD
  Evidence for the pathway: by sequence model

Sub-pathway: succinate from succinyl-CoA (ligase route)
Step 1 of 1: Succinate--CoA ligase [ADP-forming] subunit beta, gene sucC (Bcer98_2488), UniProt A7GRG6, EC 6.2.1.5
  succinyl-CoA + ADP + phosphate => succinate + ATP + CoA [RHEA:17661]
  succinyl-CoA + GDP + phosphate => GTP + succinate + CoA [RHEA:22120]
  Cofactors: Mg(2+)
  Function: Succinyl-CoA synthetase functions in the citric acid cycle (TCA), coupling the hydrolysis of succinyl-CoA to the synthesis of either ATP or GTP and thus represents the only step of substrate-level phosphorylation in the TCA. The beta subunit provides nucleotide specificity of the enzyme and binds the substrate succinate, while the binding sites for coenzyme A and phosphate are found in the alpha subunit.
  Evidence for the pathway: by sequence model

Pathway: tricarboxylic acid cycle (carbohydrate metabolism) in Bacillus cytotoxicus (strain DSM 22905 / CIP 110041 / 391-98 / NVH 391-98).
